A biochemical reaction

## Equation
Ammonia + Oxygen + Ubiquinol <=> Hydroxylamine + H2O + Ubiquinone

## Compounds
  H2O (C00001, H2O)
  Oxygen (C00007, O2)
  Ammonia (C00014, NH3)
  Hydroxylamine (C00192, NH3O)
  Ubiquinol (C00390, C14H20O4(C5H8)n)
  Ubiquinone (C00399, C14H18O4(C5H8)n)

## Substrate-product pairs
  Ubiquinol / Ubiquinone (RC00061)
  Ammonia / Hydroxylamine (RC02797)

## Pathways
  Nitrogen metabolism (map00910)
  Metabolic pathways (map01100)
  Microbial metabolism in diverse environments (map01120)
  Nitrogen cycle (map01310)

## Modules
  Nitrification, ammonia => nitrite (M00528)
  Complete nitrification, comammox, ammonia => nitrite => nitrate (M00804)

Name of this reaction: ammonia,ubiquinol:oxygen oxidoreductase
KEGG reaction R00148
Also called: ammonia monooxygenase

## Enzymes
  ammonia monooxygenase (EC 1.14.99.39)

## Orthologs
  methane/ammonia monooxygenase subunit B (pmoB-amoB, K10945)
  methane/ammonia monooxygenase subunit C (pmoC-amoC, K10946)
  ammonia monooxygenase subunit A (amoA, K28504)

## References
  Whittaker M et al. Electron transfer during the oxidation of ammonia by the chemolithotrophic bacterium Nitrosomonas europaea. Biochim Biophys Acta 1459:346-55 (2000) PMID:11004450
